BioModels MODEL1009150000: Gille2010_HepatoNet1_Metabolic_Network (part 11 of 11)

Publication: PMID 20823849

This is the genome-scale metabolic network of a hepatocyte described in the article:
HepatoNet1: a comprehensive metabolic reconstruction of the human hepatocyte for the analysis of liver physiology.
Gille C, Bölling C, Hoppe A, Bulik S, Hoffmann S, Hübner K, Karlstädt A, Ganeshan R, König M, Rother K, Weidlich M, Behre J and Holzhütter HG. Mol Syst Biol. 2010 Sep 7;6:411.; PmID: 20823849 , DOI: 10.1038/msb.2010.62
Abstract:
We present HepatoNet1, the first reconstruction of a comprehensive metabolic network of the human hepatocyte that is shown to accomplish a large canon of known metabolic liver functions. The network comprises 777 metabolites in six intracellular and two extracellular compartments and 2539 reactions, including 1466 transport reactions. It is based on the manual evaluation of >1500 original scientific research publications to warrant a high-quality evidence-based model. The final network is the result of an iterative process of data compilation and rigorous computational testing of network functionality by means of constraint-based modeling techniques. Taking the hepatic detoxification of ammonia as an example, we show how the availability of nutrients and oxygen may modulate the interplay of various metabolic pathways to allow an efficient response of the liver to perturbations of the homeostasis of blood compounds.
This model was taken from the supplementary materials of the article. Only the notes and the compartment names were slightly altered.

2247. r2247: leukotriene-b4(s) + HCO3-(c) + S-glutathionyl-ethacrynic-acid(c) <=> leukotriene-b4(c) + HCO3-(s) + S-glutathionyl-ethacrynic-acid(s)
2248. r2248: leukotriene-e4(s) + HCO3-(c) + glutathionyl-leuc4(c) <=> leukotriene-e4(c) + HCO3-(s) + glutathionyl-leuc4(s)
2249. r2249: leukotriene-e4(s) + HCO3-(c) + S-glutathionyl-2-4-dinitrobenzene(c) <=> leukotriene-e4(c) + HCO3-(s) + S-glutathionyl-2-4-dinitrobenzene(s)
2250. r2250: leukotriene-e4(s) + HCO3-(c) + S-glutathionyl-ethacrynic-acid(c) <=> leukotriene-e4(c) + HCO3-(s) + S-glutathionyl-ethacrynic-acid(s)
2251. r2251: leukotriene-f4(s) + HCO3-(c) + glutathionyl-leuc4(c) <=> leukotriene-f4(c) + HCO3-(s) + glutathionyl-leuc4(s)
2252. r2252: leukotriene-f4(s) + HCO3-(c) + S-glutathionyl-2-4-dinitrobenzene(c) <=> leukotriene-f4(c) + HCO3-(s) + S-glutathionyl-2-4-dinitrobenzene(s)
2253. r2253: leukotriene-f4(s) + HCO3-(c) + S-glutathionyl-ethacrynic-acid(c) <=> leukotriene-f4(c) + HCO3-(s) + S-glutathionyl-ethacrynic-acid(s)
2254. r2254: Bilirubin-monoglucuronoside(s) + HCO3-(c) + glutathionyl-leuc4(c) <=> Bilirubin-monoglucuronoside(c) + HCO3-(s) + glutathionyl-leuc4(s)
2255. r2255: Bilirubin-monoglucuronoside(s) + HCO3-(c) + S-glutathionyl-2-4-dinitrobenzene(c) <=> Bilirubin-monoglucuronoside(c) + HCO3-(s) + S-glutathionyl-2-4-dinitrobenzene(s)
2256. r2256: Bilirubin-monoglucuronoside(s) + HCO3-(c) + S-glutathionyl-ethacrynic-acid(c) <=> Bilirubin-monoglucuronoside(c) + HCO3-(s) + S-glutathionyl-ethacrynic-acid(s)
2257. r2257: prostaglandin-a1(s) + HCO3-(c) + glutathionyl-leuc4(c) <=> prostaglandin-a1(c) + HCO3-(s) + glutathionyl-leuc4(s)
2258. r2258: prostaglandin-a1(s) + HCO3-(c) + S-glutathionyl-2-4-dinitrobenzene(c) <=> prostaglandin-a1(c) + HCO3-(s) + S-glutathionyl-2-4-dinitrobenzene(s)
2259. r2259: prostaglandin-a1(s) + HCO3-(c) + S-glutathionyl-ethacrynic-acid(c) <=> prostaglandin-a1(c) + HCO3-(s) + S-glutathionyl-ethacrynic-acid(s)
2260. r2260: prostaglandin-a2(s) + HCO3-(c) + glutathionyl-leuc4(c) <=> prostaglandin-a2(c) + HCO3-(s) + glutathionyl-leuc4(s)
2261. r2261: prostaglandin-a2(s) + HCO3-(c) + S-glutathionyl-2-4-dinitrobenzene(c) <=> prostaglandin-a2(c) + HCO3-(s) + S-glutathionyl-2-4-dinitrobenzene(s)
2262. r2262: prostaglandin-a2(s) + HCO3-(c) + S-glutathionyl-ethacrynic-acid(c) <=> prostaglandin-a2(c) + HCO3-(s) + S-glutathionyl-ethacrynic-acid(s)
2263. r2263: prostaglandin-b1(s) + HCO3-(c) + glutathionyl-leuc4(c) <=> prostaglandin-b1(c) + HCO3-(s) + glutathionyl-leuc4(s)
2264. r2264: prostaglandin-b1(s) + HCO3-(c) + S-glutathionyl-2-4-dinitrobenzene(c) <=> prostaglandin-b1(c) + HCO3-(s) + S-glutathionyl-2-4-dinitrobenzene(s)
2265. r2265: prostaglandin-b1(s) + HCO3-(c) + S-glutathionyl-ethacrynic-acid(c) <=> prostaglandin-b1(c) + HCO3-(s) + S-glutathionyl-ethacrynic-acid(s)
2266. r2266: prostaglandin-b2(s) + HCO3-(c) + glutathionyl-leuc4(c) <=> prostaglandin-b2(c) + HCO3-(s) + glutathionyl-leuc4(s)
2267. r2267: prostaglandin-b2(s) + HCO3-(c) + S-glutathionyl-2-4-dinitrobenzene(c) <=> prostaglandin-b2(c) + HCO3-(s) + S-glutathionyl-2-4-dinitrobenzene(s)
2268. r2268: prostaglandin-b2(s) + HCO3-(c) + S-glutathionyl-ethacrynic-acid(c) <=> prostaglandin-b2(c) + HCO3-(s) + S-glutathionyl-ethacrynic-acid(s)
2269. r2269: prostaglandin-c1(s) + HCO3-(c) + glutathionyl-leuc4(c) <=> prostaglandin-c1(c) + HCO3-(s) + glutathionyl-leuc4(s)
2270. r2270: prostaglandin-c1(s) + HCO3-(c) + S-glutathionyl-2-4-dinitrobenzene(c) <=> prostaglandin-c1(c) + HCO3-(s) + S-glutathionyl-2-4-dinitrobenzene(s)
2271. r2271: prostaglandin-c1(s) + HCO3-(c) + S-glutathionyl-ethacrynic-acid(c) <=> prostaglandin-c1(c) + HCO3-(s) + S-glutathionyl-ethacrynic-acid(s)
2272. r2272: prostaglandin-c2(s) + HCO3-(c) + glutathionyl-leuc4(c) <=> prostaglandin-c2(c) + HCO3-(s) + glutathionyl-leuc4(s)
2273. r2273: prostaglandin-c2(s) + HCO3-(c) + S-glutathionyl-2-4-dinitrobenzene(c) <=> prostaglandin-c2(c) + HCO3-(s) + S-glutathionyl-2-4-dinitrobenzene(s)
2274. r2274: prostaglandin-c2(s) + HCO3-(c) + S-glutathionyl-ethacrynic-acid(c) <=> prostaglandin-c2(c) + HCO3-(s) + S-glutathionyl-ethacrynic-acid(s)
2275. r2275: prostaglandin-d1(s) + HCO3-(c) + glutathionyl-leuc4(c) <=> prostaglandin-d1(c) + HCO3-(s) + glutathionyl-leuc4(s)
2276. r2276: prostaglandin-d1(s) + HCO3-(c) + S-glutathionyl-2-4-dinitrobenzene(c) <=> prostaglandin-d1(c) + HCO3-(s) + S-glutathionyl-2-4-dinitrobenzene(s)
2277. r2277: prostaglandin-d1(s) + HCO3-(c) + S-glutathionyl-ethacrynic-acid(c) <=> prostaglandin-d1(c) + HCO3-(s) + S-glutathionyl-ethacrynic-acid(s)
2278. r2278: prostaglandin-d2(s) + HCO3-(c) + glutathionyl-leuc4(c) <=> prostaglandin-d2(c) + HCO3-(s) + glutathionyl-leuc4(s)
2279. r2279: prostaglandin-d2(s) + HCO3-(c) + S-glutathionyl-2-4-dinitrobenzene(c) <=> prostaglandin-d2(c) + HCO3-(s) + S-glutathionyl-2-4-dinitrobenzene(s)
2280. r2280: prostaglandin-d2(s) + HCO3-(c) + S-glutathionyl-ethacrynic-acid(c) <=> prostaglandin-d2(c) + HCO3-(s) + S-glutathionyl-ethacrynic-acid(s)
2281. r2281: prostaglandin-d3(s) + HCO3-(c) + glutathionyl-leuc4(c) <=> prostaglandin-d3(c) + HCO3-(s) + glutathionyl-leuc4(s)
2282. r2282: prostaglandin-d3(s) + HCO3-(c) + S-glutathionyl-2-4-dinitrobenzene(c) <=> prostaglandin-d3(c) + HCO3-(s) + S-glutathionyl-2-4-dinitrobenzene(s)
2283. r2283: prostaglandin-d3(s) + HCO3-(c) + S-glutathionyl-ethacrynic-acid(c) <=> prostaglandin-d3(c) + HCO3-(s) + S-glutathionyl-ethacrynic-acid(s)
2284. r2284: prostaglandin-e1(s) + HCO3-(c) + glutathionyl-leuc4(c) <=> prostaglandin-e1(c) + HCO3-(s) + glutathionyl-leuc4(s)
2285. r2285: prostaglandin-e1(s) + HCO3-(c) + S-glutathionyl-2-4-dinitrobenzene(c) <=> prostaglandin-e1(c) + HCO3-(s) + S-glutathionyl-2-4-dinitrobenzene(s)
2286. r2286: prostaglandin-e1(s) + HCO3-(c) + S-glutathionyl-ethacrynic-acid(c) <=> prostaglandin-e1(c) + HCO3-(s) + S-glutathionyl-ethacrynic-acid(s)
2287. r2287: prostaglandin-e3(s) + HCO3-(c) + glutathionyl-leuc4(c) <=> prostaglandin-e3(c) + HCO3-(s) + glutathionyl-leuc4(s)
2288. r2288: prostaglandin-e3(s) + HCO3-(c) + S-glutathionyl-2-4-dinitrobenzene(c) <=> prostaglandin-e3(c) + HCO3-(s) + S-glutathionyl-2-4-dinitrobenzene(s)
2289. r2289: prostaglandin-e3(s) + HCO3-(c) + S-glutathionyl-ethacrynic-acid(c) <=> prostaglandin-e3(c) + HCO3-(s) + S-glutathionyl-ethacrynic-acid(s)
2290. r2290: prostaglandin-f1alpha(s) + HCO3-(c) + glutathionyl-leuc4(c) <=> prostaglandin-f1alpha(c) + HCO3-(s) + glutathionyl-leuc4(s)
2291. r2291: prostaglandin-f1alpha(s) + HCO3-(c) + S-glutathionyl-2-4-dinitrobenzene(c) <=> prostaglandin-f1alpha(c) + HCO3-(s) + S-glutathionyl-2-4-dinitrobenzene(s)
2292. r2292: prostaglandin-f1alpha(s) + HCO3-(c) + S-glutathionyl-ethacrynic-acid(c) <=> prostaglandin-f1alpha(c) + HCO3-(s) + S-glutathionyl-ethacrynic-acid(s)
2293. r2293: prostaglandin-f2alpha(s) + HCO3-(c) + glutathionyl-leuc4(c) <=> prostaglandin-f2alpha(c) + HCO3-(s) + glutathionyl-leuc4(s)
2294. r2294: prostaglandin-f2alpha(s) + HCO3-(c) + S-glutathionyl-2-4-dinitrobenzene(c) <=> prostaglandin-f2alpha(c) + HCO3-(s) + S-glutathionyl-2-4-dinitrobenzene(s)
2295. r2295: prostaglandin-f2alpha(s) + HCO3-(c) + S-glutathionyl-ethacrynic-acid(c) <=> prostaglandin-f2alpha(c) + HCO3-(s) + S-glutathionyl-ethacrynic-acid(s)
2296. r2296: prostaglandin-f2beta(s) + HCO3-(c) + glutathionyl-leuc4(c) <=> prostaglandin-f2beta(c) + HCO3-(s) + glutathionyl-leuc4(s)
2297. r2297: prostaglandin-f2beta(s) + HCO3-(c) + S-glutathionyl-2-4-dinitrobenzene(c) <=> prostaglandin-f2beta(c) + HCO3-(s) + S-glutathionyl-2-4-dinitrobenzene(s)
2298. r2298: prostaglandin-f2beta(s) + HCO3-(c) + S-glutathionyl-ethacrynic-acid(c) <=> prostaglandin-f2beta(c) + HCO3-(s) + S-glutathionyl-ethacrynic-acid(s)
2299. r2299: prostaglandin-g2(s) + HCO3-(c) + glutathionyl-leuc4(c) <=> prostaglandin-g2(c) + HCO3-(s) + glutathionyl-leuc4(s)
2300. r2300: prostaglandin-g2(s) + HCO3-(c) + S-glutathionyl-2-4-dinitrobenzene(c) <=> prostaglandin-g2(c) + HCO3-(s) + S-glutathionyl-2-4-dinitrobenzene(s)
2301. r2301: prostaglandin-g2(s) + HCO3-(c) + S-glutathionyl-ethacrynic-acid(c) <=> prostaglandin-g2(c) + HCO3-(s) + S-glutathionyl-ethacrynic-acid(s)
2302. r2302: prostaglandin-h2(s) + HCO3-(c) + glutathionyl-leuc4(c) <=> prostaglandin-h2(c) + HCO3-(s) + glutathionyl-leuc4(s)
2303. r2303: prostaglandin-h2(s) + HCO3-(c) + S-glutathionyl-2-4-dinitrobenzene(c) <=> prostaglandin-h2(c) + HCO3-(s) + S-glutathionyl-2-4-dinitrobenzene(s)
2304. r2304: prostaglandin-h2(s) + HCO3-(c) + S-glutathionyl-ethacrynic-acid(c) <=> prostaglandin-h2(c) + HCO3-(s) + S-glutathionyl-ethacrynic-acid(s)
2305. r2305: prostaglandin-i2(s) + HCO3-(c) + glutathionyl-leuc4(c) <=> prostaglandin-i2(c) + HCO3-(s) + glutathionyl-leuc4(s)
2306. r2306: prostaglandin-i2(s) + HCO3-(c) + S-glutathionyl-2-4-dinitrobenzene(c) <=> prostaglandin-i2(c) + HCO3-(s) + S-glutathionyl-2-4-dinitrobenzene(s)
2307. r2307: prostaglandin-i2(s) + HCO3-(c) + S-glutathionyl-ethacrynic-acid(c) <=> prostaglandin-i2(c) + HCO3-(s) + S-glutathionyl-ethacrynic-acid(s)
2308. r2308: Histamine(s) + HCO3-(c) + GSH(c) <=> Histamine(c) + HCO3-(s) + GSH(s)
2309. r2309: Noradrenaline(s) + HCO3-(c) + GSH(c) <=> Noradrenaline(c) + HCO3-(s) + GSH(s)
2310. r2310: Serotonin(s) + HCO3-(c) + GSH(c) <=> Serotonin(c) + HCO3-(s) + GSH(s)
2311. r2311: Acetylcholine(s) + HCO3-(c) + GSH(c) <=> Acetylcholine(c) + HCO3-(s) + GSH(s)
2312. r2312: Dopamine(s) + HCO3-(c) + GSH(c) <=> Dopamine(c) + HCO3-(s) + GSH(s)
2313. r2313: Arachidonate(s) + HCO3-(c) + GSH(c) <=> Arachidonate(c) + HCO3-(s) + GSH(s)
2314. r2314: LTD4(s) + HCO3-(c) + GSH(c) <=> LTD4(c) + HCO3-(s) + GSH(s)
2315. r2315: 20-hydroxy-arachidonate(s) + HCO3-(c) + GSH(c) <=> 20-hydroxy-arachidonate(c) + HCO3-(s) + GSH(s)
2316. r2316: leukotriene-a4(s) + HCO3-(c) + GSH(c) <=> leukotriene-a4(c) + HCO3-(s) + GSH(s)
2317. r2317: leukotriene-b4(s) + HCO3-(c) + GSH(c) <=> leukotriene-b4(c) + HCO3-(s) + GSH(s)
2318. r2318: leukotriene-f4(s) + HCO3-(c) + GSH(c) <=> leukotriene-f4(c) + HCO3-(s) + GSH(s)
2319. r2319: prostaglandin-a1(s) + HCO3-(c) + GSH(c) <=> prostaglandin-a1(c) + HCO3-(s) + GSH(s)
2320. r2320: prostaglandin-a2(s) + HCO3-(c) + GSH(c) <=> prostaglandin-a2(c) + HCO3-(s) + GSH(s)
2321. r2321: prostaglandin-b1(s) + HCO3-(c) + GSH(c) <=> prostaglandin-b1(c) + HCO3-(s) + GSH(s)
2322. r2322: prostaglandin-b2(s) + HCO3-(c) + GSH(c) <=> prostaglandin-b2(c) + HCO3-(s) + GSH(s)
2323. r2323: prostaglandin-c1(s) + HCO3-(c) + GSH(c) <=> prostaglandin-c1(c) + HCO3-(s) + GSH(s)
2324. r2324: prostaglandin-c2(s) + HCO3-(c) + GSH(c) <=> prostaglandin-c2(c) + HCO3-(s) + GSH(s)
2325. r2325: prostaglandin-d1(s) + HCO3-(c) + GSH(c) <=> prostaglandin-d1(c) + HCO3-(s) + GSH(s)
2326. r2326: prostaglandin-d2(s) + HCO3-(c) + GSH(c) <=> prostaglandin-d2(c) + HCO3-(s) + GSH(s)
2327. r2327: prostaglandin-d3(s) + HCO3-(c) + GSH(c) <=> prostaglandin-d3(c) + HCO3-(s) + GSH(s)
2328. r2328: prostaglandin-e1(s) + HCO3-(c) + GSH(c) <=> prostaglandin-e1(c) + HCO3-(s) + GSH(s)
2329. r2329: prostaglandin-e3(s) + HCO3-(c) + GSH(c) <=> prostaglandin-e3(c) + HCO3-(s) + GSH(s)
2330. r2330: prostaglandin-f1alpha(s) + HCO3-(c) + GSH(c) <=> prostaglandin-f1alpha(c) + HCO3-(s) + GSH(s)
2331. r2331: prostaglandin-f2alpha(s) + HCO3-(c) + GSH(c) <=> prostaglandin-f2alpha(c) + HCO3-(s) + GSH(s)
2332. r2332: prostaglandin-f2beta(s) + HCO3-(c) + GSH(c) <=> prostaglandin-f2beta(c) + HCO3-(s) + GSH(s)
2333. r2333: prostaglandin-g2(s) + HCO3-(c) + GSH(c) <=> prostaglandin-g2(c) + HCO3-(s) + GSH(s)
2334. r2334: prostaglandin-h2(s) + HCO3-(c) + GSH(c) <=> prostaglandin-h2(c) + HCO3-(s) + GSH(s)
2335. r2335: prostaglandin-i2(s) + HCO3-(c) + GSH(c) <=> prostaglandin-i2(c) + HCO3-(s) + GSH(s)
2336. r2336: Noradrenaline(s) <=> Noradrenaline(c)
2337. r2337: Serotonin(s) <=> Serotonin(c)
2338. r2338: Acetylcholine(s) <=> Acetylcholine(c)
2339. r2339: prostaglandin-e2(s) <=> prostaglandin-e2(c)
2340. r2340: prostaglandin-f2alpha(s) <=> prostaglandin-f2alpha(c)
2341. r2341: Leukotriene_C4(s) <=> Leukotriene_C4(c)
2342. r2342: Estrone_3-sulfate(s) <=> Estrone_3-sulfate(c)
2343. r2343: Dehydroepiandrosterone_sulfate(s) <=> Dehydroepiandrosterone_sulfate(c)
2344. r2344: Bilirubin-bisglucuronoside(s) <=> Bilirubin-bisglucuronoside(c)
2345. r2345: LTD4(s) <=> LTD4(c)
2346. r2346: 20-hydroxy-arachidonate(s) <=> 20-hydroxy-arachidonate(c)
2347. r2347: thromboxane-b2(s) <=> thromboxane-b2(c)
2348. r2348: leukotriene-a4(s) <=> leukotriene-a4(c)
2349. r2349: leukotriene-b4(s) <=> leukotriene-b4(c)
2350. r2350: leukotriene-e4(s) <=> leukotriene-e4(c)
2351. r2351: leukotriene-f4(s) <=> leukotriene-f4(c)
2352. r2352: reverse-triiodthyronine(s) <=> reverse-triiodthyronine(c)
2353. r2353: Bilirubin-monoglucuronoside(s) <=> Bilirubin-monoglucuronoside(c)
2354. r2354: prostaglandin-a1(s) <=> prostaglandin-a1(c)
2355. r2355: prostaglandin-a2(s) <=> prostaglandin-a2(c)
2356. r2356: prostaglandin-b1(s) <=> prostaglandin-b1(c)
2357. r2357: prostaglandin-b2(s) <=> prostaglandin-b2(c)
2358. r2358: prostaglandin-c1(s) <=> prostaglandin-c1(c)
2359. r2359: prostaglandin-c2(s) <=> prostaglandin-c2(c)
2360. r2360: prostaglandin-d1(s) <=> prostaglandin-d1(c)
2361. r2361: prostaglandin-d2(s) <=> prostaglandin-d2(c)
2362. r2362: prostaglandin-d3(s) <=> prostaglandin-d3(c)
2363. r2363: prostaglandin-e1(s) <=> prostaglandin-e1(c)
2364. r2364: prostaglandin-e3(s) <=> prostaglandin-e3(c)
2365. r2365: prostaglandin-f1alpha(s) <=> prostaglandin-f1alpha(c)
2366. r2366: prostaglandin-f2beta(s) <=> prostaglandin-f2beta(c)
2367. r2367: prostaglandin-g2(s) <=> prostaglandin-g2(c)
2368. r2368: prostaglandin-h2(s) <=> prostaglandin-h2(c)
2369. r2369: prostaglandin-i2(s) <=> prostaglandin-i2(c)
2370. r2370: Ascorbate(s) + 2 Na+(s) => Ascorbate(c) + 2 Na+(c)
2371. r2371: Citrate(m) + cis-Aconitate(c) <=> Citrate(c) + cis-Aconitate(m)
2372. r2372: Isocitrate(m) + cis-Aconitate(c) <=> Isocitrate(c) + cis-Aconitate(m)
2373. r2373: Citrate(m) + AKG(c) <=> Citrate(c) + AKG(m)
2374. r2374: Citrate(m) + Oxalate(c) <=> Citrate(c) + Oxalate(m)
2375. r2375: Isocitrate(m) + Succinate(c) <=> Isocitrate(c) + Succinate(m)
2376. r2376: Isocitrate(m) + Oxalate(c) <=> Isocitrate(c) + Oxalate(m)
2377. r2377: cis-Aconitate(m) + AKG(c) <=> cis-Aconitate(c) + AKG(m)
2378. r2378: cis-Aconitate(m) + Succinate(c) <=> cis-Aconitate(c) + Succinate(m)
2379. r2379: cis-Aconitate(m) + Malate(c) <=> cis-Aconitate(c) + Malate(m)
2380. r2380: cis-Aconitate(m) + Oxalate(c) <=> cis-Aconitate(c) + Oxalate(m)
2381. r2381: Citrate(m) + H+(PG)(m) + AKG(c) <=> Citrate(c) + H+(PG)(c) + AKG(m)
2382. r2382: Citrate(m) + H+(PG)(m) + Succinate(c) <=> Citrate(c) + H+(PG)(c) + Succinate(m)
2383. r2383: Citrate(m) + H+(PG)(m) + Malate(c) <=> Citrate(c) + H+(PG)(c) + Malate(m)
2384. r2384: Citrate(m) + H+(PG)(m) + Oxalate(c) <=> Citrate(c) + H+(PG)(c) + Oxalate(m)
2385. r2385: Isocitrate(m) + H+(PG)(m) + AKG(c) <=> Isocitrate(c) + H+(PG)(c) + AKG(m)
2386. r2386: Isocitrate(m) + H+(PG)(m) + Succinate(c) <=> Isocitrate(c) + H+(PG)(c) + Succinate(m)
2387. r2387: Isocitrate(m) + H+(PG)(m) + Malate(c) <=> Isocitrate(c) + H+(PG)(c) + Malate(m)
2388. r2388: Isocitrate(m) + H+(PG)(m) + Oxalate(c) <=> Isocitrate(c) + H+(PG)(c) + Oxalate(m)
2389. r2389: cis-Aconitate(m) + H+(PG)(m) + AKG(c) <=> cis-Aconitate(c) + H+(PG)(c) + AKG(m)
2390. r2390: cis-Aconitate(m) + H+(PG)(m) + Succinate(c) <=> cis-Aconitate(c) + H+(PG)(c) + Succinate(m)
2391. r2391: cis-Aconitate(m) + H+(PG)(m) + Malate(c) <=> cis-Aconitate(c) + H+(PG)(c) + Malate(m)
2392. r2392: cis-Aconitate(m) + H+(PG)(m) + Oxalate(c) <=> cis-Aconitate(c) + H+(PG)(c) + Oxalate(m)
2393. r2393: Isocitrate(m) + PEP(c) <=> Isocitrate(c) + PEP(m)
2394. r2394: cis-Aconitate(m) + PEP(c) <=> cis-Aconitate(c) + PEP(m)
2395. r2395: Lysine(c) + Arginine(m) + H+(PG)(m) <=> Lysine(m) + Arginine(c) + H+(PG)(c)
2396. r2396: Lysine(c) + Ornithine(m) + H+(PG)(m) <=> Lysine(m) + Ornithine(c) + H+(PG)(c)
2397. r2397: Lysine(c) + Histidine(m) + H+(PG)(m) <=> Lysine(m) + Histidine(c) + H+(PG)(c)
2398. r2398: Lysine(c) + Citrulline(m) + H+(PG)(m) <=> Lysine(m) + Citrulline(c) + H+(PG)(c)
2399. r2399: Arginine(c) + Lysine(m) + H+(PG)(m) <=> Arginine(m) + Lysine(c) + H+(PG)(c)
2400. r2400: Arginine(c) + Ornithine(m) + H+(PG)(m) <=> Arginine(m) + Ornithine(c) + H+(PG)(c)
2401. r2401: Arginine(c) + Histidine(m) + H+(PG)(m) <=> Arginine(m) + Histidine(c) + H+(PG)(c)
2402. r2402: Arginine(c) + Citrulline(m) + H+(PG)(m) <=> Arginine(m) + Citrulline(c) + H+(PG)(c)
2403. r2403: Ornithine(c) + Lysine(m) + H+(PG)(m) <=> Ornithine(m) + Lysine(c) + H+(PG)(c)
2404. r2404: Ornithine(c) + Arginine(m) + H+(PG)(m) <=> Ornithine(m) + Arginine(c) + H+(PG)(c)
2405. r2405: Ornithine(c) + Histidine(m) + H+(PG)(m) <=> Ornithine(m) + Histidine(c) + H+(PG)(c)
2406. r2406: Histidine(c) + Lysine(m) + H+(PG)(m) <=> Histidine(m) + Lysine(c) + H+(PG)(c)
2407. r2407: Histidine(c) + Arginine(m) + H+(PG)(m) <=> Histidine(m) + Arginine(c) + H+(PG)(c)
2408. r2408: Histidine(c) + Ornithine(m) + H+(PG)(m) <=> Histidine(m) + Ornithine(c) + H+(PG)(c)
2409. r2409: Histidine(c) + Citrulline(m) + H+(PG)(m) <=> Histidine(m) + Citrulline(c) + H+(PG)(c)
2410. r2410: Citrulline(c) + Lysine(m) + H+(PG)(m) <=> Citrulline(m) + Lysine(c) + H+(PG)(c)
2411. r2411: Citrulline(c) + Arginine(m) + H+(PG)(m) <=> Citrulline(m) + Arginine(c) + H+(PG)(c)
2412. r2412: Citrulline(c) + Ornithine(m) + H+(PG)(m) <=> Citrulline(m) + Ornithine(c) + H+(PG)(c)
2413. r2413: Citrulline(c) + Histidine(m) + H+(PG)(m) <=> Citrulline(m) + Histidine(c) + H+(PG)(c)
2414. r2414: Lysine(c) + H+(PG)(m) <=> Lysine(m) + H+(PG)(c)
2415. r2415: Arginine(c) + H+(PG)(m) <=> Arginine(m) + H+(PG)(c)
2416. r2416: Histidine(c) + H+(PG)(m) <=> Histidine(m) + H+(PG)(c)
2417. r2417: Citrulline(c) + H+(PG)(m) <=> Citrulline(m) + H+(PG)(c)
2418. r2418: ADP(c) + ATP(m) => ADP(m) + ATP(c)
2419. r2419: AKG(c) + Pi(m) <=> AKG(m) + Pi(c)
2420. r2420: Oxalate(c) + Pi(m) <=> Oxalate(m) + Pi(c)
2421. r2421: dADP(c) + ATP(m) => dADP(m) + ATP(c)
2422. r2422: dGDP(c) + ATP(m) => dGDP(m) + ATP(c)
2423. r2423: dUDP(c) + ATP(m) => dUDP(m) + ATP(c)
2424. r2424: dADP(c) + ADP(m) => dADP(m) + ADP(c)
2425. r2425: dGDP(c) + ADP(m) => dGDP(m) + ADP(c)
2426. r2426: dUDP(c) + ADP(m) => dUDP(m) + ADP(c)
2427. r2427: dATP(c) + ATP(m) => dATP(m) + ATP(c)
2428. r2428: dGTP(c) + ATP(m) => dGTP(m) + ATP(c)
2429. r2429: dUTP(c) + ATP(m) => dUTP(m) + ATP(c)
2430. r2430: dATP(c) + ADP(m) => dATP(m) + ADP(c)
2431. r2431: dGTP(c) + ADP(m) => dGTP(m) + ADP(c)
2432. r2432: dUTP(c) + ADP(m) => dUTP(m) + ADP(c)
2433. r2433: L-Carnitine(m) + O-Acetylcarnitine(c) => L-Carnitine(c) + O-Acetylcarnitine(m)
2434. r2434: L-Carnitine(m) + L-Octanoylcarnitine(c) => L-Carnitine(c) + L-Octanoylcarnitine(m)
2435. r2435: L-Carnitine(m) + L-Palmitoylcarnitine(c) => L-Carnitine(c) + L-Palmitoylcarnitine(m)
2436. r2436: L-Carnitine(m) + L-Oleoylcarnitine(c) => L-Carnitine(c) + L-Oleoylcarnitine(m)
2437. r2437: L-Carnitine(m) + O-Propanoylcarnitine(c) => L-Carnitine(c) + O-Propanoylcarnitine(m)
2438. r2438: L-Carnitine(m) + O-Butanoylcarnitine(c) => L-Carnitine(c) + O-Butanoylcarnitine(m)
2439. r2439: Sulfate(c) + HCO3-(b) <=> Sulfate(b) + HCO3-(c)
2440. r2440: Elaidate(s) => Elaidate(c)
2441. r2441: Lignocerate(s) => Lignocerate(c)
2442. r2442: Palmitolate(s) => Palmitolate(c)
2443. r2443: decanoic-acid(s) => decanoic-acid(c)
2444. r2444: lauric-acid(s) => lauric-acid(c)
2445. r2445: myristic-acid(s) => myristic-acid(c)
2446. r2446: Uridine(s) + Na+(s) => Uridine(c) + Na+(c)
2447. r2447: Deoxyuridine(s) + Na+(s) => Deoxyuridine(c) + Na+(c)
2448. r2448: Inosine(s) + Na+(s) => Inosine(c) + Na+(c)
2449. r2449: Deoxyinosine(s) + Na+(s) => Deoxyinosine(c) + Na+(c)
2450. r2450: Adenosine(s) + 2 Na+(s) => Adenosine(c) + 2 Na+(c)
2451. r2451: Thymidine(s) + 2 Na+(s) => Thymidine(c) + 2 Na+(c)
2452. r2452: Inosine(s) + 2 Na+(s) => Inosine(c) + 2 Na+(c)
2453. r2453: Uridine(s) + 2 Na+(s) => Uridine(c) + 2 Na+(c)
2454. r2454: Deoxyguanosine(s) + 2 Na+(s) => Deoxyguanosine(c) + 2 Na+(c)
2455. r2455: Guanosine(s) + 2 Na+(s) => Guanosine(c) + 2 Na+(c)
2456. r2456: Cytidine(s) + 2 Na+(s) => Cytidine(c) + 2 Na+(c)
2457. r2457: Deoxyuridine(s) + 2 Na+(s) => Deoxyuridine(c) + 2 Na+(c)
2458. r2458: Deoxyadenosine(s) + 2 Na+(s) => Deoxyadenosine(c) + 2 Na+(c)
2459. r2459: Deoxycytidine(s) + 2 Na+(s) => Deoxycytidine(c) + 2 Na+(c)
2460. r2460: Deoxyinosine(s) + 2 Na+(s) => Deoxyinosine(c) + 2 Na+(c)
2461. r2461: Deoxyguanosine(s) <=> Deoxyguanosine(c)
2462. r2462: Deoxyadenosine(s) <=> Deoxyadenosine(c)
2463. r2463: Deoxycytidine(s) <=> Deoxycytidine(c)
2464. r2464: Deoxyinosine(s) <=> Deoxyinosine(c)
2465. r2465: Zinc(c) => Zinc(s)
2466. r2466: Acetyl-CoA(c) <=> Acetyl-CoA(r)
2467. r2467: UDP-galactose(c) + UMP(r) => UDP-galactose(r) + UMP(c)
2468. r2468: Glycine(s) + H+(PG)(s) => Glycine(c) + H+(PG)(c)
2469. r2469: Alanine(s) + H+(PG)(s) => Alanine(c) + H+(PG)(c)
2470. r2470: Proline(s) + H+(PG)(s) => Proline(c) + H+(PG)(c)
2471. r2471: Serine(s) + H+(PG)(s) => Serine(c) + H+(PG)(c)
2472. r2472: sn-Glycerol-3P(c) + Pi(m) => sn-Glycerol-3P(m) + Pi(c)
2473. r2473: Glucose-6P(c) + Pi(r) => Glucose-6P(r) + Pi(c)
2474. r2474: Serine(s) + Na+(s) => Serine(c) + Na+(c)
2475. r2475: Cysteine(s) + Na+(s) => Cysteine(c) + Na+(c)
2476. r2476: Homoserine(s) + Na+(s) => Homoserine(c) + Na+(c)
2477. r2477: Glutamine(s) + Na+(s) + H+(PG)(c) => Glutamine(c) + Na+(c) + H+(PG)(s)
2478. r2478: Serine(s) + Na+(s) + H+(PG)(c) => Serine(c) + Na+(c) + H+(PG)(s)
2479. r2479: Asparagine(s) + Na+(s) + H+(PG)(c) => Asparagine(c) + Na+(c) + H+(PG)(s)
2480. r2480: Homoserine(s) + Na+(s) + H+(PG)(c) => Homoserine(c) + Na+(c) + H+(PG)(s)
2481. r2481: Histidine(s) + Na+(s) + H+(PG)(c) => Histidine(c) + Na+(c) + H+(PG)(s)
2482. r2482: Histamine(c) + HCO3-(b) + glutathionyl-leuc4(b) <=> Histamine(b) + HCO3-(c) + glutathionyl-leuc4(c)
2483. r2483: Histamine(c) + HCO3-(b) + S-glutathionyl-2-4-dinitrobenzene(b) <=> Histamine(b) + HCO3-(c) + S-glutathionyl-2-4-dinitrobenzene(c)
2484. r2484: Histamine(c) + HCO3-(b) + S-glutathionyl-ethacrynic-acid(b) <=> Histamine(b) + HCO3-(c) + S-glutathionyl-ethacrynic-acid(c)
2485. r2485: Noradrenaline(c) + HCO3-(b) + glutathionyl-leuc4(b) <=> Noradrenaline(b) + HCO3-(c) + glutathionyl-leuc4(c)
2486. r2486: Noradrenaline(c) + HCO3-(b) + S-glutathionyl-2-4-dinitrobenzene(b) <=> Noradrenaline(b) + HCO3-(c) + S-glutathionyl-2-4-dinitrobenzene(c)
2487. r2487: Noradrenaline(c) + HCO3-(b) + S-glutathionyl-ethacrynic-acid(b) <=> Noradrenaline(b) + HCO3-(c) + S-glutathionyl-ethacrynic-acid(c)
2488. r2488: Serotonin(c) + HCO3-(b) + glutathionyl-leuc4(b) <=> Serotonin(b) + HCO3-(c) + glutathionyl-leuc4(c)
2489. r2489: Serotonin(c) + HCO3-(b) + S-glutathionyl-2-4-dinitrobenzene(b) <=> Serotonin(b) + HCO3-(c) + S-glutathionyl-2-4-dinitrobenzene(c)
2490. r2490: Serotonin(c) + HCO3-(b) + S-glutathionyl-ethacrynic-acid(b) <=> Serotonin(b) + HCO3-(c) + S-glutathionyl-ethacrynic-acid(c)
2491. r2491: Acetylcholine(c) + HCO3-(b) + glutathionyl-leuc4(b) <=> Acetylcholine(b) + HCO3-(c) + glutathionyl-leuc4(c)
2492. r2492: Acetylcholine(c) + HCO3-(b) + S-glutathionyl-2-4-dinitrobenzene(b) <=> Acetylcholine(b) + HCO3-(c) + S-glutathionyl-2-4-dinitrobenzene(c)
2493. r2493: Acetylcholine(c) + HCO3-(b) + S-glutathionyl-ethacrynic-acid(b) <=> Acetylcholine(b) + HCO3-(c) + S-glutathionyl-ethacrynic-acid(c)
2494. r2494: Dopamine(c) + HCO3-(b) + glutathionyl-leuc4(b) <=> Dopamine(b) + HCO3-(c) + glutathionyl-leuc4(c)
2495. r2495: Dopamine(c) + HCO3-(b) + S-glutathionyl-2-4-dinitrobenzene(b) <=> Dopamine(b) + HCO3-(c) + S-glutathionyl-2-4-dinitrobenzene(c)
2496. r2496: Dopamine(c) + HCO3-(b) + S-glutathionyl-ethacrynic-acid(b) <=> Dopamine(b) + HCO3-(c) + S-glutathionyl-ethacrynic-acid(c)
2497. r2497: Arachidonate(c) + ATP(c) + H2O(c) => Arachidonate(p) + ADP(c) + Pi(c)
2498. r2498: Palmitate(c) + ATP(c) + H2O(c) => Palmitate(p) + ADP(c) + Pi(c)
2499. r2499: Propanoyl-CoA(c) + ATP(c) + H2O(c) => Propanoyl-CoA(p) + ADP(c) + Pi(c)
2500. r2500: Palmitoyl-CoA(c) + ATP(c) + H2O(c) => Palmitoyl-CoA(p) + ADP(c) + Pi(c)
2501. r2501: Choloyl-CoA(c) + ATP(c) + H2O(c) => Choloyl-CoA(p) + ADP(c) + Pi(c)
2502. r2502: Linoleoyl-CoA(c) + ATP(c) + H2O(c) => Linoleoyl-CoA(p) + ADP(c) + Pi(c)
2503. r2503: Arachidonyl-CoA(c) + ATP(c) + H2O(c) => Arachidonyl-CoA(p) + ADP(c) + Pi(c)
2504. r2504: Taurochenodeoxycholate(c) + ATP(c) + H2O(c) => Taurochenodeoxycholate(s) + ADP(c) + Pi(c)
2505. r2505: sulfotaurolithocholate(c) + ATP(c) + H2O(c) => sulfotaurolithocholate(s) + ADP(c) + Pi(c)
2506. r2506: Na+(c) + Pi(c) <=> Na+(r) + Pi(r)
2507. r2507: L-Carnitine(r) + Arachidonate(c) <=> L-Carnitine(c) + Arachidonate(r)
2508. r2508: L-Carnitine(r) + Palmitate(c) <=> L-Carnitine(c) + Palmitate(r)
2509. r2509: L-Carnitine(r) + Oleate(c) <=> L-Carnitine(c) + Oleate(r)
2510. r2510: L-Carnitine(r) + Stearate(c) <=> L-Carnitine(c) + Stearate(r)
2511. r2511: L-Carnitine(r) + Linoleate(c) <=> L-Carnitine(c) + Linoleate(r)
2512. r2512: L-Carnitine(r) + gamma-Linolenate(c) <=> L-Carnitine(c) + gamma-Linolenate(r)
2513. r2513: L-Carnitine(r) + Linolenate(c) <=> L-Carnitine(c) + Linolenate(r)
2514. r2514: L-Carnitine(r) + Palmitolate(c) <=> L-Carnitine(c) + Palmitolate(r)
2515. r2515: L-Carnitine(r) + Dihomo-gamma-linolenate(c) <=> L-Carnitine(c) + Dihomo-gamma-linolenate(r)
2516. r2516: H+(PG)(p) + L-Lactate(p) <=> H+(PG)(c) + L-Lactate(c)
2517. r2517: 3alpha,7alpha,12alpha-Trihydroxy-5beta-cholestanate(c) + ATP(c) + H2O(c) <=> 3alpha,7alpha,12alpha-Trihydroxy-5beta-cholestanate(p) + ADP(c) + Pi(c)
2518. r2518: 3alpha,7alpha-Dihydroxy-5beta-cholestanate(c) + ATP(c) + H2O(c) <=> 3alpha,7alpha-Dihydroxy-5beta-cholestanate(p) + ADP(c) + Pi(c)
2519. r2519: UDP-glucuronate(c) <=> UDP-glucuronate(r)
2520. r2520: GSH(c) + AKG(m) <=> GSH(m) + AKG(c)
2521. r2521: PPi(c) + Pi(r) <=> PPi(r) + Pi(c)
2522. r2522: Glutamine(c) <=> Glutamine(m)
2523. r2523: Glycine(s) <=> Glycine(c)
2524. r2524: Alanine(s) <=> Alanine(c)
2525. r2525: Glutamine(s) <=> Glutamine(c)
2526. r2526: Serine(s) <=> Serine(c)
2527. r2527: Tryptophan(s) <=> Tryptophan(c)
2528. r2528: Phenylalanine(s) <=> Phenylalanine(c)
2529. r2529: Cysteine(s) <=> Cysteine(c)
2530. r2530: Leucine(s) <=> Leucine(c)
2531. r2531: Proline(s) <=> Proline(c)
2532. r2532: Asparagine(s) <=> Asparagine(c)
2533. r2533: Valine(s) <=> Valine(c)
2534. r2534: Threonine(s) <=> Threonine(c)
2535. r2535: Homoserine(s) <=> Homoserine(c)
2536. r2536: Isoleucine(s) <=> Isoleucine(c)
2537. r2537: gamma-Linolenoyl-CoA(c) <=> gamma-Linolenoyl-CoA(r)
2538. r2538: Dihomo-gamma-linolenoyl-CoA(c) <=> Dihomo-gamma-linolenoyl-CoA(r)
2539. r2539: 2-Aminoadipate_6-semialdehyde(c) + L-2-Aminoadipate(m) <=> 2-Aminoadipate_6-semialdehyde(m) + L-2-Aminoadipate(c)